Summary of the N-glycan biosynthetic pathway: N-linked glycosylation begins in the RER with the co-translational transfer of a dolichol-linked Glc3Man9GlcNAc2 to a Asn-X-Ser/Thr motif
Hormonal Regulation of Follicle-Stimulating Hormone Glycosylation in Males. Stella Campo, et al. Front Endocrinol (Lausanne). 2019;10:17. PMC6361742, F1

(A) Summary of the N-glycan biosynthetic pathway: N-linked glycosylation begins in the RER with the co-translational transfer of a dolichol-linked Glc3Man9GlcNAc2 to a Asn-X-Ser/Thr motif. In the cis-Golgi cisterna, additional mannose residues are removed. In medial-Golgi, hybrid-, and complex-type precursors are formed by the addition of N-acetylglucosamine (GlcNAc) residues. In the trans-Golgi, sequential addition of galactose, and sialic acid occurs. Alternatively, sequential addition of N-acetylgalactosamine (GalNAc) and sulfate (SO4) produces sulfated oligosaccharides. (B) Some of the N-linked oligosaccharide structures present on human FSH: High mannose and hybrid type N-glycans are incomplete oligosaccharides. Bi- and tri-antennary oligosaccharides are complex type N-glycans. A “bisecting” GlcNAc residue attached to the β-mannose of the core may be present in complex and hybrid-type oligosaccharides. Glycoforms lacking terminal residues such as fucose, galactose, GalNAc, sulfate, and/or sialic acid may also be present.

Text mining of the figure suggests these Homo sapiens genes: THRA, CGA, THRB, IK, PTPN5, FSHB, CISH
